# Transferred to 1.8.1.6
EC 1.6.4.1
Class: Oxidoreductases > Acting on NADH or NADPH > With a disulfide as acceptor (deleted sub-subclass)

[Comment]
Transferred entry: cystine reductase (NADH). Now EC 1.8.1.6, cystine reductase

[History]
EC 1.6.4.1 created 1961, deleted 2002
